MNXR99501: Uptake of food iron by DMT1 transporter

Reaction: PMF [side 1] + Fe(2+) [side 1] = PMF [side 2] + Fe(2+) [side 2]
Mass and charge balanced. Transport between compartments.

The same reaction in each source database:
- BiGG FE2DMT1 (Uptake of food iron by DMT1 transporter): Fe2+ mitochondria [cytosol] + H+ [cytosol] = Fe2+ mitochondria [extracellular] + H+ [extracellular]
- BiGG FE2t2pp (Iron (II) transport in via proton symport (periplasm)): Fe2+ mitochondria [cytosol] + H+ [cytosol] = Fe2+ mitochondria [periplasm] + H+ [periplasm]
- BiGG FE2tm (Iron (II) transport): Fe2+ mitochondria [mitochondrion] + H+ [mitochondrion] = Fe2+ mitochondria [cytosol] + H+ [cytosol]
- MetaCyc RXN0-2421 (Fe2+:proton symport): Fe2+ [outside] + H+ [outside] <=> Fe2+ [inside] + H+ [inside]
- Rhea 29579: Fe(2+)(in) + H(+)(in) = Fe(2+)(out) + H(+)(out)
- ModelSEED rxn08473 (Transport of Fe2+; Fe2+:proton symport; RXN0-2421.cp; iron (II) transport in via proton symport): H+ [outside] + Fe+2 [outside] = H+ [inside] + Fe+2 [inside]
- VMH FE2DMT1: h [extracellular] + Fe2+ [extracellular] => h [cytosol] + Fe2+ [cytosol]
- VMH FE2tm: h [cytosol] + Fe2+ [cytosol] => h [mitochondrion] + Fe2+ [mitochondrion]
